Organism: Homo sapiens
Source: miRTarBase
Content: experimentally tested microRNA to target interactions; genes are those of the organism named

Repressed targets with strong evidence (1):
- HOXB7 (homeobox B7): Luciferase reporter assay, qRT-PCR, Western blot; PMID 25183455

Weak evidence from HITS-CLIP, PMID 23313552 (1):
- RAP2B (RAP2B, member of RAS oncogene family)

Weak evidence from PAR-CLIP, PMID 23446348 (1):
UBE2K

Weak evidence from PAR-CLIP, PMID 23592263 (1):
NCK2

Weak evidence from PAR-CLIP, PMID 24398324 (1):
CLIP1

Weak evidence from PAR-CLIP, PMID 26701625 (1):
- MEX3D (mex-3 RNA binding family member D)

Weak evidence from PAR-CLIP, PMID 27292025 (1):
- MDH2 (malate dehydrogenase 2)

microRNA: hsa-miR-337-5p
